C1x-C8x:*-*:C1y+C8y-C8y+C8y; C1x-C8x:*-*:C8y+N1y-C8y+N5y; C1y-C8y:*-*:C1x+C8y+N1y-C8x+C8y+N5y; N1y-N5y:*-*:C1x+C1x+C1y-C1x+C8x+C8y
KEGG reaction class RC00798 (atom-type changes at the reaction centre, the different atoms and the matched atoms)

Substrate-product pairs
Berberine / (S)-Canadine
Berberine / (R)-Canadine
Columbamine / Isocorypalmine
Tetrahydropalmatine / Palmatine

Reactions
(S)-Canadine + 2 Oxygen + H+ <=> Berberine + 2 Hydrogen peroxide (R02880)
Isocorypalmine + 2 Oxygen <=> Columbamine + 2 Hydrogen peroxide (R03722)
(R)-Canadine + 2 NADP+ <=> Berberine + 2 NADPH + 2 H+ (R07169)
Tetrahydropalmatine + 2 Oxygen + H+ <=> Palmatine + 2 Hydrogen peroxide (R08795)

Pathways
Isoquinoline alkaloid biosynthesis (rn00950)
Biosynthesis of secondary metabolites (rn01110)

Orthologs
tetrahydroprotoberberine oxidase [EC:1.3.3.8] (K22089)
